Mthfr (MGI:MGI:106639)
GO-CAM causal activity model. Organism: Mus musculus.

Annotated activities:
- Mthfr has methylenetetrahydrofolate reductase [NAD(P)H] activity [mutant phenotype: PMID 15217352]
- Mthfr acts causally upstream of or within L-methionine biosynthetic process [mutant phenotype: PMID 15217352]